Organism: Homo sapiens
Source: CellTypist, cell subtype

Members (9):
1. AICDA, CTAG2, GLYATL2, MKI67, PCLAF, SUGCT, TRBV10-2, TRBV11-3, TRIM71

Category: Proliferative germinal center B cells